L-threonine degradation via oxydo-reductase pathway in Francisella tularensis subsp. mediasiatica (strain FSC147)

Class: Amino-acid degradation

Sub-pathway: glycine from L-threonine
Step 1 of 2: L-threonine 3-dehydrogenase, gene tdh (FTM_1369), UniProt B2SDJ2, EC 1.1.1.103
  L-threonine + NAD(+) = (2S)-2-amino-3-oxobutanoate + NADH + H(+) [RHEA:13161]
  Cofactors: Zn(2+)
  Location: Cytoplasm
  Evidence for the pathway: by sequence model
